Ortholog: 6-carboxyhexanoate--CoA ligase
KEGG ortholog K01906
Symbol: bioW
EC: 6.2.1.14

[Reactions catalysed]
ATP + Pimelate + CoA <=> AMP + Diphosphate + Pimeloyl-CoA (R03209)

[Pathways]
Biotin metabolism (map00780)
Metabolic pathways (map01100)
Biosynthesis of cofactors (map01240)

[Modules]
Biotin biosynthesis, BioW pathway, pimelate => pimeloyl-CoA => biotin (M00577)

[Functional classification]
Enzymes > 6. Ligases > 6.2  Forming carbon-sulfur bonds > 6.2.1  Acid-thiol ligases > 6.2.1.14  6-carboxyhexanoate---CoA ligase

[Genes in model organisms]
Bacillus subtilis subsp. subtilis 168: bioW

[Cross-references]
COG: COG1424
GO: 0042410

[References]
Bower S et al. Cloning, sequencing, and characterization of the Bacillus subtilis biotin biosynthetic operon. J Bacteriol 178:4122-30 (1996) PMID:8763940
Ploux O et al. Investigation of the first step of biotin biosynthesis in Bacillus sphaericus. Purification and characterization of the pimeloyl-CoA synthase, and uptake of pimelate. Biochem J 287 ( Pt 3):685-90 (1992) PMID:1445232
